A human disease entry

[Genes]
  (AOA1) APTX (aprataxin)
  (AOA2) SETX (senataxin)
  (AOA3) PIK3R5 (phosphoinositide-3-kinase regulatory subunit 5)
  (AOA4) PNKP (polynucleotide kinase 3'-phosphatase)

[Pathways]
  Base excision repair (hsa03410)
  PI3K-Akt signaling pathway (hsa04151)

[Networks]
  Base excision repair (nt06504)
  PI3K signaling (nt06530)

The disease described above: Ataxia with ocular apraxia
KEGG disease H00848
Category: Nervous system disease

Ataxia with oculomotor apraxia (AOA) is a group of autosomal recessive cerebellar ataxias mainly characterized by ataxia, oculomotor apraxia and choreoathetosis. AOA includes ataxia telangiectasia (AT), ataxia telangiectasia like disorder (ATLD), ataxia oculomotor apraxia type 1 (AOA1) and ataxia oculomotor apraxia type 2 (AOA2). AT, ATLD, and AOA1 are due to homozygous mutations in genes encoding a protein involved in DNA repair. Ophthalmic features of AT include conjunctival telangiectasia, strabismus, saccadic dysfunction with head thrusts, and convergence insufficiency. AOA1 is typically characterized by early-onset cerebellar ataxia, oculomotor apraxia, hypoalbuminemia, hypercholesterolemia and late axonal sensori-motor neuropathy. The gene mutated in AOA2, SETX, encodes senataxin, a putative DNA/RNA helicase which has been shown to play a role in the response to oxidative stress.

[Parent group]
  Spinocerebellar degeneration

[Subgroups]
  Ataxia telangiectasia (AT)

[Classification]
  Human diseases in ICD-11 classification > 08 Diseases of the nervous system > Movement disorders > 8A03  Ataxic disorders
  Pathway-based classification of diseases > Replication, repair and transcription > nt06504  Base excision repair
  Pathway-based classification of diseases > Signal transduction > nt06530  PI3K signaling

[Cross-references]
  ICD-11: 8A03.1Y
  MeSH: C538013 C537308
  OMIM: 208920 606002 615217 616267

[References]
  Bohlega SA et al. Clinical and molecular characterization of ataxia with oculomotor apraxia patients in Saudi Arabia. BMC Med Genet 12:27 (2011) doi:10.1186/1471-2350-12-27
  Ferrarini M et al. A novel mutation of aprataxin associated with ataxia ocular apraxia type 1: phenotypical and genotypical characterization. J Neurol Sci 260:219-24 (2007) PMID:17572444 [AOA1]
  Suraweera A et al. Functional role for senataxin, defective in ataxia oculomotor apraxia type 2, in transcriptional regulation. Hum Mol Genet 18:3384-96 (2009) PMID:19515850 [AOA2]
  Al Tassan N et al. A missense mutation in PIK3R5 gene in a family with ataxia and oculomotor apraxia. Hum Mutat 33:351-4 (2012) PMID:22065524 [AOA3]
  Bras J et al. Mutations in PNKP cause recessive ataxia with oculomotor apraxia type 4. Am J Hum Genet 96:474-9 (2015) PMID:25728773 [AOA4]
